# NINL
Organism: Homo sapiens
Identifier: Q9Y2I6
Protein name: Ninein-like protein

Regulation collected from pathway and interaction resources:
- CDK1 (Cyclin-dependent kinase 1) activates (majority of sources) or inhibits NINL [ELM, PhosphoSite, REACH, RLIMS-P, SIGNOR, Sparser, Wang, iPTMnet; PMID 20890132, 20864540, 21505454]
- PLK1 (Serine/threonine-protein kinase PLK1) inhibits (majority of sources) or activates NINL [HPRD, Lit-BM-17, PhosphoNetworks, PhosphoSite, SIGNOR, Wang, iPTMnet, phosphoELM; PMID 12852856, 26638075]
- AURKB (Aurora kinase B) activates NINL [PhosphoSite, SIGNOR, iPTMnet; PMID 20864540]
- AR (Androgen receptor) regulates transcription of NINL [HTRIdb; PMID 20610535]
- Phosphorylation at Ser87 by PLK1 [KEA, PhosphoSite, SIGNOR, phosphoELM; PMID 12852856]
- Phosphorylation at Ser88 by PLK1 [KEA, PhosphoNetworks, PhosphoSite, SIGNOR, phosphoELM; PMID 12852856]
- Phosphorylation at Thr161 by PLK1 [HPRD, KEA, PhosphoNetworks, PhosphoSite, SIGNOR, phosphoELM; PMID 12852856]
- Phosphorylation at Ser185 by CDK1 [PhosphoSite, REACH, RLIMS-P, SIGNOR, Sparser; PMID 20890132, 21505454]; AURKB [PhosphoSite, SIGNOR; PMID 20864540]
- Phosphorylation at Ser448 by AURKB [PhosphoSite, SIGNOR; PMID 20864540]
- Phosphorylation at Ser585 by AURKB [PhosphoSite, SIGNOR; PMID 20864540]
- Phosphorylation at Ser589 by CDK1 [PhosphoSite, SIGNOR; PMID 20890132]
- Phosphorylation at Ser686 by PLK1 [HPRD, KEA, PhosphoSite, SIGNOR, phosphoELM; PMID 12852856]
- Binding partners, no direction known: AKAP17A [HPRD, SPIKE; PMID 16189514]; APEX2 [HPRD, SPIKE; PMID 16189514]; CCDC33 [HPRD, SPIKE; PMID 16189514]; CLEC1B [HPRD, SPIKE; PMID 16189514]; DCTN5 [HPRD, SPIKE; PMID 16189514]; ELOA [HPRD, SPIKE; PMID 16189514]; EWSR1 [HPRD, SPIKE; PMID 16189514]; EZH2 [HPRD, SPIKE; PMID 16169070]; FAM107A [HPRD, SPIKE; PMID 16189514]; GCC1 [HPRD, SPIKE; PMID 16189514]; GPKOW [HPRD, SPIKE; PMID 16189514]; KANSL1 [HPRD, SPIKE; PMID 16189514]; KAT7 [HPRD, SPIKE; PMID 16189514]; LRSAM1 [HPRD, SPIKE; PMID 16169070]; MAD1L1 [HPRD, SPIKE; PMID 16189514]; MBIP [HPRD, SPIKE; PMID 16189514]; MCM10 [HPRD, SPIKE; PMID 16189514]; RCOR3 [HPRD, IntAct, SPIKE; PMID 16189514, 25416956]; RGS2 [HINT, HPRD, SPIKE; PMID 33961781, 16189514]; SYT17 [HPRD, SPIKE; PMID 16189514]; TNNT1 [HPRD, SPIKE; PMID 16189514]; TSPYL4 [HPRD, SPIKE; PMID 16189514]; UTP14A [HPRD, SPIKE; PMID 16189514]; YJU2B [HPRD, SPIKE; PMID 16189514]; ZFC3H1 [HPRD, SPIKE; PMID 16189514]; ZFHX3 [HPRD, SPIKE; PMID 16189514]; ZNF426 [HPRD, SPIKE; PMID 16189514]; ZNF646 [HPRD, SPIKE; PMID 16189514]

Intercellular roles and location: intracellular